Pentose phosphate pathway in Pseudomonas putida (strain GB-1)

Class: Carbohydrate degradation

Sub-pathway: D-ribose 5-phosphate from D-ribulose 5-phosphate (non-oxidative stage)
Step 1 of 1: Ribose-5-phosphate isomerase A, gene rpiA (PputGB1_5203), UniProt B0KP28, EC 5.3.1.6
  aldehydo-D-ribose 5-phosphate = D-ribulose 5-phosphate [RHEA:14657]
  Evidence for the pathway: by sequence model

Sub-pathway: D-glyceraldehyde 3-phosphate and beta-D-fructose 6-phosphate from D-ribose 5-phosphate and D-xylulose 5-phosphate (non-oxidative stage)
Step 2 of 3: Transaldolase, gene tal (PputGB1_1709), UniProt B0KHA7, EC 2.2.1.2
  D-sedoheptulose 7-phosphate + D-glyceraldehyde 3-phosphate = D-erythrose 4-phosphate + beta-D-fructose 6-phosphate [RHEA:17053]
  Location: Cytoplasm
  Evidence for the pathway: by sequence model
